Leucine zipper tumor suppressor family
Organism: Homo sapiens
Source: HGNC, mainclass

Members (4):
- LZTS1, LZTS2, LZTS3, N4BP3